Lymphocyte cytosolic protein 2 (LCP2, UniProt Q13094)

Organism: Homo sapiens

Reactions it takes part in
High affinity immunoglobulin epsilon receptor + Tyrosine-protein kinase SYK => GRB2-associated-binding protein 2 + 1-phosphatidylinositol 4,5-bisphosphate phosphodiesterase gamma-1 + Phosphatidylinositol 3-kinase + Lymphocyte cytosolic protein 2 + Guanine nucleotide exchange factor VAV3 + Linker for activation of T-cells family member 1
Lymphocyte cytosolic protein 2 => Guanine nucleotide exchange factor VAV3 + 1-phosphatidylinositol 4,5-bisphosphate phosphodiesterase gamma-1